mechercharmycin biosynthetic gene cluster from Thermoactinomyces sp. (MIBiG BGC0002576)

Organism: Thermoactinomyces sp. (NCBI taxon 2025)
Biosynthetic class: ribosomal, RiPP
Locus: MT776333.1, positions 1-3141. Evidence linking the locus to the compound: Heterologous expression
Annotation: completeness unknown, quality questionable.

Compounds
mechercharmycin: SMILES CC[C@H](C)[C@@H]1C(=O)N[C@H](C(=O)NC(=C)C2=NC(=CO2)C3=NC(=CO3)C4=NC(=CS4)C5=NC(=CO5)C6=NC(=C(O6)C7=CC=CC=C7)C(=O)N1)C(C)C; database ids npatlas:NPA018397

Genes, in cluster order
UBK24780.1 (1046 aa, + strand): McmL. predicted role: biosynthetic; domains Lant_dehydr_N, Lanthipeptide_LanB_RRE, Lant_dehydr_C

References: PMID 34474009